2-monoglyceride (Homo sapiens): relations recorded in HumanCyc
The pairs below are inferred automatically from reactions and complexes. Any citations are for those, not for the pair itself.

2-monoglyceride is used to produce 1,2-diglyceride; 1-monoglyceride; coenzyme A(4-) [PMID 12618427, 12824082, 14970677, 25838202].
2-monoglyceride reacts with acyl-CoA [PMID 12618427, 12824082, 14970677, 25838202].